A logical model


Species
- Spitz: symbol Spi; levels 0-1; fixed. The primary DER activating ligand is SPI (Spitz). SPI is responsible for DER activation in most tissues.  SPI is produced as an inactive membrane precursor and is ubiquitously expressed. The active secreted form of Spitz is produced by tightly regulated cleavage of the membrane-bound precursor.Even when expressed at high levels, the precursor form is inactive. The spatial and temporal pattern of DER activation thus depends on the regulated processing of SPI. SPI precursor is normally retained in the endoplasmic reticulum, before trafficking from the endoplasmic reticulum to the Golgi compartme
- Epidermal growth factor receptor: symbol Egfr; levels 0-1. DER (Drosophila Epidermal growth factor Receptor homolog), has been shown to fulfill multiple roles during  development. In the embryo, it plays a role in the establishment of ventral ectodermal fates and differentiation of the midline glial cells (Raz and Shilo, 1991, 1992), Malpighian tubule development (Baumann and Skaer, 1993), germ-band retraction, and head development (Schejter and Shilo, 1989; Clifford and Schiipbach 1990).  During imaginal disc development, DER was shown to be essential for the proliferation of disc cells (Clifford and  Schfpbach, 1990), vein and bristle formation in t
- Rolled or MAPK, dpERK: symbol Rl; levels 0-1. Rolled (RL) is essential to the proper functioning of the RAS signalling pathway. After phosphorylation by  DSOR1 and translocation in the nucleus, RL phosphorylates PNT, enabling it to activate pathway target genes.   Cells with a loss of function in rolled, as expected, produce the same cell-death phenotype as seen in an EGF loss of function [43]
- anterior open, yan: symbol Aop; levels 0-1
- Pointed: symbol Pnt; levels 0-1
- ind: levels 0-1
- vnd: levels 0-1. ﻿We find that in vnd embryos, intermediate column markers are ectopically expressed in the ventral column. Ind is detected in both ventral and intermediate column neuroectoderm (Fig. 3B; Table 1) and neuroblasts (Fig. 3E; Table 1), although because some ventral neuroblasts do not form in vnd embryos, the intermediate column neu- roblasts often shift to a more ventral position (Fig. 3E). The intermediate column marker Huckebein is also de- tected in both the ventral and intermediate columns of row 3 neuroectoderm (Fig. 3H; Table 1) and neuroblasts (13% in the ventral column; n = 311 hemisegment
- msh: levels 0-1. ﻿where the msh domain is patterned due to repression of dpp  ﻿Strong repression of ind in dorsal neuro- ectodermal cells near the epidermal source of Dpp relieves Ind-dependent repression ofmsh in adorsal-most stripe ofneuroectodermal cells. Con- sistent with these genetic findings, biochemical studies have identified SEs mediating BMP re- pression in cis-regulatory modules (CRMs) of the msh versus ind genes. Mad/Med/Shn complexes bind with higher affinity to an SE site in the ind CRM than to those in the msh CRM (37). This difference in binding affinities is relevant in vivo because replacing
- Aos: levels 0-1; fixed
- pGro: levels 0-1
- Gro: levels 0-1
- Sim: levels 0-1. ﻿Defects in the sim mutant are characterized by the loss of the gene expression, which is required for the proper formation of the ventral neurons and epidermis  ﻿Since sim expression is restricted only to the midline cells, it appears that the cell fate determination of the ventral ectoderm and neurons requires an induc- tive signal(s) from the CNS midline cells (Golembo et al., 1996; Gabay et al., 1996; Menne et al., 1997; Lee et al., 1999).   ﻿﻿it was shown that the ventral neuroectoderm fails to form form the proper number of NBs and is unable to carry out its characteristic pattern of cel
- Sna: levels 0-1
- NB_Formation: levels 0-1
- ac: levels 0-1. the achaete–scute complex proneural genes: achaete (ac), scute (sc) and l’sc, collectively known as the ac/sc genes ( The AS-C contains four bHLH proneural genes: ac, sc, l(1)sc and asense (ase).)
- Hh exterior input: symbol Hh; levels 0-1. Hedgehog (Hh) is a segment polarity gene (Nusslein- Volhard and Wieschaus, 1980; Lee et al., 1992) encoding a 47-kD protein that undergoes an intramolecular cleavage to yield a mature, N-terminal signaling polypeptide. Binding of Hh to Patched (Ptc) initiates pathway response (Michelson et al., 2003).
- Ci: symbol Ci_act; levels 0-1. Cubitus interruptus (Ci) is the downstream transcription factor of Hh signalling (Hosono et al., 2003).  Ci exists in an activatory and an inhbitory forms.  Th node Ci here represents the activatory form. Hh signalling prmotes promotes the development of VM and FB via Ci (Azpiazu et al., 1996 ; Reichmann et al.,1998).
- Protein kinase A : symbol Pka; levels 0-1. Protein kinase A (Pka) acts at two levels in Hh pathway. First, it phosphorylates Smoothened (Smo) cytoplasmic to alleviate Smo-mediated recruitment of the cytoplasmic regulatory complex (Cos2, Fu, and Ci). Second, its phosphorylates Ci and thereby targets it for proteolytic processing into a transcriptional repressor (Aikin et al., 2008).
- Patched: symbol Ptc; levels 0-1. In the embryo, the distribution of Hh is regulated by the receptor Patched (Ptc).  In the absence of Hh binding, Ptc suppresses the function of Smoothened (Smo) (Taipale et al., 2002).  ﻿Although Ptc represses gsb expression in row 4 cells, this regulatory interaction is absent in row 5 cells and both genes are expressed.  ﻿Although Ptc represses gsbexpression in row 4 cells, this regulatory interaction is absent in row 5 cells and both genes are expressed (Fig. 4). The ability of cells in row 5 to express gsb, in spite of the presence of Ptc, enables these cells to assume row 5 rather than ro
- Smoothened: symbol Smo; levels 0-1. Smoothened (Smo) is a Hedgehog (Hh) signalling molecule that binds Ptc.  n the absence of Hh, Smo activity is inhibited.  Upon inactivation of Ptc by Hh binding, Smo recruits a large cytoplasmic complex required for Ci_act formation (Taipale et al., 2002 ; Ayers et al., 2010).  Smo belongs to the serpentine class of transmembrane pro- teins(38,39) (as does DFz2, a Wg receptor(34)) and is an important component of the Hh- and Wg-signaling pathways in the epidermis. During the patterning of the ectoderm, Ptc forms a complex with Smo on the plasma membrane, which prevents Smo from activating Wg.
- External Wg: symbol Wg; levels 0-1. The canonical Wnt signaling pathway is initiated by the binding of a Wnt ligand to a frizzled family receptor on the cell surface. Activation of the pathway leads to the inhibition of cytoplasmic β-catenin (arm) degradation and its subsequent accumulation in the nucleus, where it regulates the transcription of target genes. (Adapted from FBrf0218499 and FBrf0223299).  One important function of wg is to ensure stable expression of the homeotic selector gene engrailed (en) in the posterior of each segment (Bejsovec and Martinez-Arias, 1991; Hemskerk et al., 1991). In addition, wg expression is n
- Frizzled: symbol Fz; levels 0-1
- En: levels 0-1
- Gsb: levels 0-1
- Hkb_1: levels 0-1. Hkb, a TF, is required for a variety of differentiated neuronal properties, including axon guidance and neurotransmitter synthesis. Both Wg and Hh activate hkb expression in the neuroectoderm and NBs, and multiple repressors act to restrict its expression. En is expressed in neuroectodermal rows 6/7 and partially represses hkb expression in those rows; Gsb is expressed in NB rows 5 and 6, and represses hkb expression in specific NBs (e.g., NB 5-3; McDonald and Doe 1997). In principle, the combined action of D–V and A–P patterning genes not only directs the formation of a NB by activating prone
- Arm_Pan: levels 0-1. As an immediate early response to Wg binding, receiving cells increase their levels of cytoplasmic Armadillo (Arm) protein, the fly homologue of vertebrate β-catenin (Riggleman et al., 1990; Peifer et al, 1994; Willert and Nusse, 1998). The accumulation of cytoplasmic Arm correlates with a change in its phosphorylation state and appears to be based upon a modulation in Arm protein stability rather than an increase in its synthesis (van Leuven et al., 1994; Pai et al., 1997)  Arm functions in Wg signaling by binding the transcription factor dTCF/pangolin and acting as a transcriptional coactiva
- Sgg: levels 0-1
- Wg_ex: levels 0-1
- Neural_identity: levels 0-1. ﻿the interaction between ptc, gsb, wg, and en/inv genes appears to occur only during neuroblast identity specification and not during neuroblast formation.  ﻿This is indicated by studies showing that, although the loss of NB4-2 identity in ptc mutants (in 70% of the hemisegments) is rescued by a simultaneous elimination of gsb, the failure in the formation of NB4-2 (in the remaining 30% of the hemisegments) is not.(20
- Med: levels 0-1
- Brk: levels 0-1. The Brinker protein is also expressed in the neuroectoderm and acts as a transcriptional repressor to block Dpp-mediated neural transcriptional repression (Jazwinska et al. 1999). However, in the intermediate and lateral columns of the neuroectoderm, low levels of Dpp protein are present and repress ind and msh (Figure 3B).  The repressive effect on ind is stronger than on msh, and this, in combination with msh ventral repression by vnd and ind, helps produce the sharp ventral border of msh expression (Mizutani et al. 2006). Enhancer affinity differences for the transcriptional effectors of Dp
- D: levels 0-1
- Proneural: levels 0-1
- Dpp: levels 0-1. doi:10.1101/gad.10.22.2922  ﻿The effect of ubiquitous dpp expression is enhanced greatly in a sog- background
- Tkv: levels 0-1
- SoxN: levels 0-1. https://dev.biologists.org/content/129/18/4193.long
- dpn: levels 0-1. FBgn0010109 Negative interactions between dpn and the achaete-scute complex (AS-C) genes occur during Drosophila sex determination as well as neurogenesis [15], [39].
- asense: symbol ase; levels 0-1. FBgn0000137 asense (ase) encodes a transcription factor in the achaete-scute complex. It acts together with other proneural genes in nervous system development, which involves N-mediated lateral inhibition.
- Sog: levels 0-1. the sog gene is expressed ventrally, and Sog protein binds to, and inhibits, Dpp and Scr, thus maintaining their low levels in the neuroectoderm (Biehs et al. 1996)  ﻿sog opposes both the autoactivating and neural suppressive functions of Dpp in the neuroecto- derm (Fig.
- Neurogenic: levels 0-1
- lethal of scute: symbol l_1_sc; levels 0-1
- Hh_ex: levels 0-1

Logical rules
- Epidermal growth factor receptor: otherwise 0
   inputs: Aos (inhibits), Spitz (activates)
   PMID 2515109, PMID 1820687, PMID 1576953, PMID 18369317
- Rolled or MAPK, dpERK: level 1 if Egfr; otherwise 0
   inputs: Epidermal growth factor receptor (activates)
   PMID 16600911
- anterior open, yan: level 1 if not Rl; otherwise 0
   inputs: Rolled or MAPK, dpERK (inhibits)
- Pointed: level 1 if Rl; otherwise 0
   inputs: Rolled or MAPK, dpERK (activates)
- ind: level 1 if not vnd and not Gro; otherwise 0
   inputs: Gro (inhibits), Brk (activates), En (activates), vnd (inhibits)
- vnd: level 1 if Pnt and not ind; otherwise 0
   inputs: Sim (inhibits), ind (inhibits), Pointed (activates)
- msh: level 1 if not vnd and not ind; otherwise 0
   inputs: ind (inhibits), vnd (inhibits)
- pGro: level 1 if Rl or pGro; otherwise 0
   inputs: Rolled or MAPK, dpERK (activates), pGro (activates)
- Gro: level 1 if not pGro; otherwise 0
   inputs: pGro (inhibits)
- Sim: otherwise 0
   inputs: Sna (inhibits)
- NB_Formation: otherwise 0
   inputs: Sim (activates)
- ac: otherwise 0
   inputs: ind (inhibits), asense (activates)
- Hh exterior input: otherwise 0
   inputs: En (activates)
   PMID 6776413, PMID 1394430, PMID 12881613
- Ci: level 1 if active inputs are exactly {}; otherwise 0
   inputs: Sgg (inhibits), Protein kinase A  (inhibits)
   PMID 8985186, PMID 9435291
- Protein kinase A : level 1 if active inputs are exactly {}; otherwise 0
   inputs: Smoothened (inhibits)
   PMID 18379584
- Patched: level 1 if active inputs are exactly {}; otherwise 0
   inputs: Smoothened (activates), Hh_ex (inhibits)
   PMID 12192414
- Smoothened: level 1 if active inputs are exactly {}; otherwise 0
   inputs: Patched (inhibits)
   PMID 12192414, PMID 20207148
- External Wg: otherwise 0
   inputs: Gsb (activates), Smoothened (activates)
   PMID 8985186, PMID 10355030
- Frizzled: level 1 if active inputs are exactly {Wg_ex}; otherwise 0
   inputs: Wg_ex (activates)
   PMID 7781903, PMID 8582292
- En: otherwise 0
   inputs: Arm_Pan (activates), En (activates)
- Gsb: otherwise 0
   inputs: Wg_ex (activates), Patched (inhibits)
- Hkb_1: otherwise 0
   inputs: En (inhibits)
- Arm_Pan: otherwise 0
   inputs: Sgg (inhibits)
- Sgg: otherwise 0
   inputs: Frizzled (inhibits)
- Wg_ex: otherwise 0
   inputs: External Wg (activates)
- Neural_identity: otherwise 0
   inputs: ind (activates), Gsb (activates), Hkb_1 (activates), msh (activates), vnd (activates)
- Brk: otherwise 0
   inputs: Tkv (inhibits), Med (inhibits)
- Proneural: otherwise 0
   inputs: lethal of scute (activates), dpn (activates), ac (activates)
- Dpp: otherwise 0
   inputs: Sog (inhibits)
- Tkv: otherwise 0
   inputs: Dpp (activates)
- Neurogenic: otherwise 0
   inputs: D (activates), SoxN (activates)

This is Egfr-Hh-Wg (GINsim logical model, repository ozlembahar/devo-logic).

Publication: PMID 7559490, PMID 9182757, PMID 9809073, PMID 8033205, PMID 8047146

Four activating ligands, Spitz, Keren, Gurken and Vein have been identified for drosophila EGF 
receptors, called DER. Spitz (SPI) is the major ligand and is involved in most situations where the pathway is activated. Keren plays a minor, redundant role, while Gurken is used exclusively during oogenesis. 
These ligands are produced as inactive transmembrane precursors, which are retained in the 
endoplasmic reticulum and needed to processed by the chaperone protein Star. Processed ligands are directed into another compartment where they encounter Rhomboid (RHO) serine proteases, which cleave the ligand precursors within the transmembrane domain to release the active, secreted ligand form. RHO also cleaves and inactivates Star, attenuating the level of cleaved ligand that is produced. The fourth ligand, Vein, is produced as a secreted molecule, which is a weaker activating ligand used either to enhance signalling by other ligands or in specific situations such as muscle patterning. Binding of ligands to DER leads to dimerization and triggering of the canonical DRK/SOS/RAS/RAF/DSOR1/Rolled pathway. DRK(SH2-domain-containing protein) recruits SOS (Son of sevenless, a guanine nucleotide exchange factor) to catalyze the exchange of RAS bound GDP for GTP exchange, thereby activating RAS. RAS then promotes the activation of RAF, leading to DSOR1 activation, and eventually to Rolled (RL) activation. RL inactivates transcriptional co-repressors, such as Aop, and activates transcription factors, such as Pointed (PNT) (O'Neill et al., 1994; Brunner et al., 1994). The transcriptional activator PNT is a the major effector of the pathway. The protein Anterior open (AOP) is a constitutive repressor, which competes for PNT binding sites and can be removed from the nucleus and degraded upon phosphorylation by MAP kinases. 
AOS (Argos), STY (Sprouty) and KEK (Kekkon) are inducible repressive elements involved in 
negative feedbacks. AOS is a secreted molecule, which sequesters the ligand SPI (Spitz). STY acts downstream of DER, but upstream of RAS and RAF, by recruiting GAP1 and blocking the ability of DRK to bind to its positive effector. KEK is a transmembrane protein forming a non-functional heterodimer with the receptor. 
Constitutively expressed, CBL (E3 ligase) modulates DER signalling by recognizing activated, 
internalized receptor molecules and inducing their ubiquitination and degradation. CBL may also enhance the endocytosis of DER, following ligand binding. Modulation of DER signalling by CBL has been reported only in the follicle cells, which receive the Gurken signal from the oocyte (Levkowitz et al., 1999; Yokouchi et al., 1999; Waterman et al., 2000; Pai et al., 2000). 
Our logical model represents a cell receiving different combinations of ligands binding (SPI or Vein or both) and express/receive different levels of inhibitory inputs (Aos, Sty, Cbl, Kek). The 
signalling pathway is characterized by no signalling, medium or high signalling process designed by multi-valued nodes. 
We consider five main wild-type cellular situations: 
i. Cells secreting ligands but lacking Der activation (inhibition of Der), leading to no 
signalling. 
ii. Cells receiving medium signal with SPI expressed at level 1 and/or Vein expressed also at 
level 1, leading to medium signalling. 
iii. Cells receiving SPI at level of expression 1 (and/or Vein expressed at level 1) and in 
presence of an inhibitor (e.g. STY, AOS, or KEK), leading to no signalling. 
iv. Cells receiving SPI at level of expression 2 in the absence of inhibitors, leading to high 
signalling. 
v. Cells receiving SPI at level of expression 2 (and/or Vein expressed at level 1) in presence of 
an inhibitor (e.g. STY, AOS, or KEK,...), leading only to medium signalling.